Target: HES3
Organism: Homo sapiens
Identifier: Q5TGS1
Protein name: Transcription factor HES-3

Regulation collected from pathway and interaction resources:
1. NANOG (Homeobox protein NANOG) induces transcription of HES3 [ExTRI, NTNU.Curated; PMID 17611704]
2. POU5F1 (POU domain, class 5, transcription factor 1) induces transcription of HES3 [ExTRI, NTNU.Curated; PMID 17611704]
3. SMARCA4 (SWI/SNF-related matrix-associated actin-dependent regulator of chromatin subfamily A member 4) regulates transcription of HES3 [PAZAR; PMID 19505939]
4. SOX2 (Transcription factor SOX-2) induces transcription of HES3 [ExTRI, NTNU.Curated; PMID 17611704]

Intercellular roles and location: intracellular